: Schematic depicting of the inositol triphosphate receptor (IP3R), which is an intracellular Ca2+-release channel located on the membrane of the endoplasmic reticulum (ER), and which belongs to the same family of the ryanodine receptors (RyRs)
An Immune-Independent Mode of Action of Tacrolimus in Promoting Human Extravillous Trophoblast Migration Involves Intracellular Calcium Release and F-Actin Cytoskeletal Reorganization. Ahmad J. H. Albaghdadi, et al. Int J Mol Sci. 2024 Nov;25(22). PMC11593602, F6

(A): Schematic depicting of the inositol triphosphate receptor (IP3R), which is an intracellular Ca2+-release channel located on the membrane of the endoplasmic reticulum (ER), and which belongs to the same family of the ryanodine receptors (RyRs). The conserved and widely abundant immunophilin FKBP12, which is a primary receptor for the immunosuppressant actions of TAC (FK506), has been demonstrated to physiologically interact with the inositol 1,4,5-trisphosphate receptor (IP3R) via a leucyl-prolyl dipeptide epitope that structurally resembles TAC (FK506). Here, we are postulating that TAC binding to FKBP12, likely through its structural mimicry to dipeptide epitopes on the FKBP12, sequesters this immunophilin from the IP3R, thus structurally destabilizing the channel conducive to a spiked release of [Ca2+]i from ER stores (arrow). Abbreviations: TAC (FK506): tacrolimus; IP3R: inositol triphosphate receptor; ER: endoplasmic reticulum. (B): Schematic depicting of the inositol triphosphate receptor (IP3R) [Ca2+]i-release pathway in trophoblast cells. The illustration depicts a potential mechanism through which TAC may influence [Ca2+]i-release along the IP3R pathway and its putative intracellular signal transduction pathways involved in F-actin cytoskeletal reorganization in trophoblast cells. [Ca2+]i-release in trophoblasts is normally a function of the G-protein-coupled receptor (GPCR)-mediated activation of phospholipase C (PLC) and the membrane-bound PI3K (which produces inositol triphosphate (IP3)). IP3 is a ligand for the intracellular IP3R channel of the internal Ca2+ stores of the endoplasmic reticulum (ER). It is postulated that TAC influences [Ca2+]i-release via its binding to the immunophilin FKBP12, plausibly resulting in the destabilization of the ER’s IP3R [Ca2+]i-release channels. The observation that TAC was unable to release [Ca2+]i in trophoblast cells in the presence of the IP3R inhibitor 2-APB suggests a major role for this RYR channel in the presently proposed mode of action of TAC. This notion is also supported by the ability of TAC to release [Ca2+]i in the presence of the PI3K inhibitor Wortmannin, and the PLC inhibitor U73122. Moreover, PLC activation can also lead to the production of diacylglycerol (DAG), which in turn activates protein kinase C (PKC), contributing to F-actin polymerization through the phosphorylation of a large library of intermediate targets of Ca2+ binding proteins. Based on data obtained in the present study, it is presently unclear if TAC-induced [Ca2+]i-release can influence the activation of a multitude of Ca2+-binding proteins involved in the F-actin polymerization through the PKC signaling pathway. Abbreviations: TAC (FK506): tacrolimus; GPCR: G-coupled protein receptor; PLC: phospholipase C; IP3: inositol (1,4,5)3-phosphate; IP3R: inositol triphosphate receptor; PI3K: phosphatidylinositol 3-kinase; PKC: protein kinase C

Possible Homo sapiens genes, matched automatically to the figure's text: FKBP1A, FKBP1AP1, FKBP1AP2, FKBP1AP3, FKBP1AP4, ITPR1, ITPR3, FZD4, NMUR1, LPAR3, LGR6, MRGPRX3, MRGPRX4, GPR151, OXER1, GPRC6A, MRGPRX1, VN1R17P, GPR166P, GRM1, GRM2, GRM3, GRM4, GRM5, GRM6, GRM7, GRM8, CASR, GABBR1, GABBR2, GPR156, GPR158, GPR179, GPRC5A, GPRC5B, GPRC5C, GPRC5D, PLCB1, PLCB2, PLCB3, PLCB4, PIK3CA, PIK3CB, PIK3CD, PIK3CG, PIK3R3, PIK3R4, PIK3R5, PIK3R6, PIK3R1, PIK3R2, PRRT2, PRKCA, PRKCB, PRKCD, PRKCE, PRKCG, PRKCH, PRKCI, PRKCQ, PRKCZ, PRKD3, HSPG2, PLCE1, PLCZ1, PLCD1, PLCD3, PLCD4, PLCG1, PLCG2, TAC1, TAC3, TAC4, ACTA1, ACTA2, ACTB, ACTC1, ACTG1, ACTG2
